NKX6-2 (NK6 homeobox 2)
Homo sapiens, CollecTRI2

Regulator class: DNA-binding transcription factor
Content: signed links from curated resources and from text mining of abstracts (ExTRI2); counts in brackets are statements of an increase or a decrease

Activated targets (2):
- IGF1 (insulin like growth factor 1): GEREDB; PMID 14754886
- GCG (glucagon): ExTRI2 (2 up, 0 down); PMID 21691557

Repressed targets (1):
- OLIG2 (oligodendrocyte transcription factor 2): ExTRI2; PMID 12874134

Targets with no sign in the literature, given a positive sign by the database's default rules (7):
- FGF2 (fibroblast growth factor 2): ExTRI2; PMID 18832380
- GDF5 (growth differentiation factor 5): ExTRI2; PMID 30258285
- MBP (myelin basic protein): ExTRI2; PMID 9050362
- MEF2C (myocyte enhancer factor 2C): ExTRI2; PMID 8096811
- PLP1 (proteolipid protein 1): ExTRI2; PMID 9050362
- PVALB (parvalbumin): ExTRI2; PMID 37945756
- SST (somatostatin): ExTRI2; PMID 30258285, 37945756
